Curated chemical-gene interactions, Comparative Toxicogenomics Database
Organism: Taeniopygia guttata

The compound results in increased expression of mRNA:
- ARC, EGR1, FOS (PMID 19420261)

Compound: Estradiol (MeSH D004958)
